pyrogallol 1,2-oxygenase
EC 1.13.11.35
Class: Oxidoreductases > Acting on single donors with incorporation of molecular oxygen (oxygenases) > With incorporation of two atoms of oxygen
Systematic name: 1,2,3-trihydroxybenzene:oxygen 1,2-oxidoreductase (ring-opening)
Also called: pyrogallol 1,2-dioxygenase; 1,2,3-trihydroxybenzene:oxygen 1,2-oxidoreductase (decyclizing)

## Reaction
1,2,3-trihydroxybenzene + O2 = (2Z,4E)-2-hydroxyhexa-2,4-dienedioate

## Reactions in KEGG
1,2,3-Trihydroxybenzene + Oxygen <=> gamma-Oxalocrotonate (R03246)

## Substrates
1,2,3-trihydroxybenzene; O2

## Products
(2Z,4E)-2-hydroxyhexa-2,4-dienedioate

## History
EC 1.13.11.35 created 1984, modified 2012

## References
Groseclose EE and Ribbons DW. Metabolism of resorcinylic compounds by bacteria: new pathway for resorcinol catabolism in Azotobacter vinelandii. J Bacteriol 146:460-6 (1981) PMID:7217008
